RHEA:36043: 8'-apo-carotenoid 13,14-cleaving dioxygenase

Enzyme classification: EC 1.13.11.82, 8'-apo-carotenoid 13,14-cleaving dioxygenase
Equation: all-trans-8'-apo-beta-carotenal + O2 = 2,6-dimethyldeca-2,4,6,8-tetraenedial + 13-apo-beta-carotenone
Left side:
- all-trans-8'-apo-beta-carotenal [8'-apo-β,ψ-caroten-8'-al]: CHEBI:53154; formula C30H40O, charge 0; SMILES CC1=C(/C=C/C(C)=C/C=C/C(C)=C/C=C/C=C(C)/C=C/C=C(\C)C=O)C(C)(C)CCC1
- O2 [dioxygen]: CHEBI:15379; formula O2, charge 0; SMILES O=O
Right side:
- 2,6-dimethyldeca-2,4,6,8-tetraenedial: CHEBI:73152; formula C12H14O2, charge 0; SMILES C/C(C=O)=C\C=C\C(C)=C\C=C\C=O
- 13-apo-beta-carotenone [13-apo-β-carotenone]: CHEBI:53175; formula C18H26O, charge 0; SMILES CC(=O)/C=C/C=C(C)/C=C/C1=C(C)CCCC1(C)C
Reaction SMILES (left to right): [H]C(=O)/C(C)=C/C=C/C(C)=C/C=C/C=C(C)/C=C/C=C(C)/C=C/C1=C(C)CCCC1(C)C.O=O>>[H]C(=O)/C=C/C=C(C)/C=C/C=C(\C)C([H])=O.CC(=O)/C=C/C=C(C)/C=C/C1=C(C)CCCC1(C)C
Status: approved, chemically balanced.
Cross-references: MetaCyc RXN-14333; KEGG R11052

Enzymes curated in Swiss-Prot (1 proteins, 1 organisms):
- Novosphingobium aromaticivorans (strain ATCC 700278 / DSM 12444 / CCUG 56034 / CIP 105152 / NBRC 16084 / F199): Saro_3580, 8'-apo-carotenoid 13,14-cleaving dioxygenase (A4XES9; experimental; PMID:22711425)

Literature: PMID:22711425
